RAD51 (SGD:S000000897)
GO-CAM causal activity model. Organism: Saccharomyces cerevisiae S288C.

Annotated activities:
- RAD51 has ATP-dependent activity, acting on DNA [direct assay: PMID 8066464]
- RAD51 has DNA binding; occurs in mitochondrial chromosome [direct assay: PMID 26540255]
- RAD51 has DNA strand exchange activity [direct assay: PMID 8066464]
- RAD51 has double-stranded DNA binding [mutant phenotype: PMID 32083180]
- RAD51 acts in double-strand break repair [mutant phenotype: PMID 7026973]
- RAD51 acts in reciprocal meiotic recombination [mutant phenotype: PMID 16581767]
- RAD51 acts causally upstream of or within double-strand break repair via break-induced replication [mutant phenotype: PMID 14993274]
- RAD51 acts in DNA recombination [direct assay: PMID 22955832]
- RAD51 acts in nucleotide-excision repair [mutant phenotype: PMID 7026973]
- RAD51 acts in telomere maintenance via recombination [mutant phenotype: PMID 25822194]
- RAD51 acts in meiotic joint molecule formation [mutant phenotype: PMID 1581961]
- RAD51 acts in heteroduplex formation [direct assay: PMID 10506208]
- RAD51 acts in DNA strand invasion [direct assay: PMID 8066464]
- RAD51 acts in mitochondrial DNA repair [mutant phenotype: PMID 26540255]
- RAD51 has single-stranded DNA binding; part of G2/M transition of mitotic cell cycle [direct assay: PMID 32083180]
- RAD51 has single-stranded DNA binding [direct assay: PMID 20371520]
Other statements:
- RAD51 (located in condensed nuclear chromosome) [direct assay: PMID 9427283]
- RAD51 (located in mitochondrial matrix) [direct assay: PMID 26540255]
- RAD51 (located in nuclear chromosome) [direct assay: PMID 11459983]